MNXR100630: Mercury(II) reductase

Reaction: Mercury (uncharged) + NADP(+) = Hg(2+) + NADPH
Not balanced or not checked.
Compounds:
- Mercury (uncharged) (MNXM149106; biggM:hg0)
- NADP(+) (MNXM5; chebi:58349), C21H25N7O17P3, charge -3, SMILES NC(=O)C1=CC=C[N+]([C@@H]2O[C@H](COP(=O)([O-])OP(=O)([O-])OC[C@H]3O[C@@H](N4C=NC5=C4N=CN=C5N)[C@H](OP(=O)([O-])[O-])[C@@H]3O)[C@@H](O)[C@H]2O)=C1
- Hg(2+) (MNXM1562; chebi:16793), Hg, charge 2, SMILES [Hg+2]
- NADPH (MNXM738702; chebi:57783), C21H26N7O17P3, charge -4, SMILES NC(=O)C1=CN([C@@H]2O[C@H](COP(=O)([O-])OP(=O)([O-])OC[C@H]3O[C@@H](N4C=NC5=C4N=CN=C5N)[C@H](OP(=O)([O-])[O-])[C@@H]3O)[C@@H](O)[C@H]2O)C=CC1

The same reaction in each source database:
- BiGG HGR (Mercury(II) reductase): H+ + Nicotinamide adenine dinucleotide phosphate + Mercury (uncharged) = Mercury  charged 2  Hg + Nicotinamide adenine dinucleotide phosphate - reduced
